EC 3.5.1.22: pantothenase (BRENDA)
Reaction: (R)-pantothenate + H2O = (R)-pantoate + beta-Alanine
Class: Hydrolases > Acting on carbon-nitrogen bonds, other than peptide bonds > In linear amides
Synonyms: pantothenate hydrolase
KEGG pathways: Biosynthesis of secondary metabolites; Pantothenate and CoA biosynthesis
MetaCyc pathways: phosphopantothenate biosynthesis II

Protein:
- Pseudomonas fluorescens, Lactiplantibacillus plantarum [Kalvero Airas 1983, Kalvero Airas 1979, Solberg 1979, Kalvero Airas 1976a, Kalvero Airas 1976b]
- NCIB 6990; Pediococcus acidilactici [Solberg 1979]
- NCIB12017, earlier Pseudomonas fluorescens UK-1, isolated from sea water; Pseudomonas fluorescens [Kalvero Airas 1986, Kalvero Airas 1978, Kalvero Airas 1972]
- P-2; Pseudomonas fluorescens P-2, Pseudomonas fluorescens [Kalvero Airas 1976c, Kalvero Airas 1976d, Nurmikko 1966]
- P-2; NCIB12017, earlier Pseudomonas fluorescens UK-1, isolated from sea water; Pseudomonas fluorescens [Kalvero Airas 1976c]
- P-2; biotype C; NCIB12017, earlier Pseudomonas fluorescens UK-1, isolated from sea water; Pseudomonas fluorescens [Kalvero Airas 1976d]
- PS-21; Pseudomonas fluorescens PS-21 [Kalvero Airas 1988]
- PS-21; NCIB12017, earlier Pseudomonas fluorescens UK-1, isolated from sea water; Pseudomonas fluorescens [Kalvero Airas 1988]

Natural substrates and products:
- pantothenic acid + H2O -> ?; Pseudomonas fluorescens, Pseudomonas fluorescens P-2 [Kalvero Airas 1986, Kalvero Airas 1978, Kalvero Airas 1976a, Kalvero Airas 1976b, Kalvero Airas 1976c, Kalvero Airas 1976d, Kalvero Airas 1972, Nurmikko 1966]
- pantothenic acid + H2O -> ? (sole source of carbon and nitrogen); Pseudomonas fluorescens [Kalvero Airas 1983, Kalvero Airas 1979]

Substrates and products:
- pantothenate + H2O -> 2,4-dihydroxy-3,3-dimethylbutyric acid + beta-alanine; Pseudomonas fluorescens [Kalvero Airas 1979]
- pantothenic acid + H2O -> beta-alanine + D-pantoyl lactone + H2O; Pseudomonas fluorescens, Lactiplantibacillus plantarum, Pediococcus acidilactici [Kalvero Airas 1986, Solberg 1979]
- pantothenic acid + H2O <=> beta-alanine + D-pantoyl lactone + H2O; Pseudomonas fluorescens, Pseudomonas fluorescens P-2 [Kalvero Airas 1983, Kalvero Airas 1979, Kalvero Airas 1978, Kalvero Airas 1976a, Kalvero Airas 1976b, Kalvero Airas 1976c, Kalvero Airas 1976d, Kalvero Airas 1972, Nurmikko 1966]
- pantothenic acid + H2O => beta-alanine + D-pantoic acid; Pseudomonas fluorescens [Kalvero Airas 1979]
- pantothenic acid + H2O => beta-alanine + D-pantoic acid (PS-21); Pseudomonas fluorescens, Pseudomonas fluorescens PS-21 [Kalvero Airas 1988]
- pantoyl-gamma-aminobutyrate + H2O -> 4-aminobutyrate + D-pantoate; Pseudomonas fluorescens [Kalvero Airas 1979]

Inhibitors (-):
- acetate; Pseudomonas fluorescens [Kalvero Airas 1976a]
- acetone; Pseudomonas fluorescens [Kalvero Airas 1983]
- Borate; Pseudomonas fluorescens [Kalvero Airas 1983]
- Carbonate; Pseudomonas fluorescens [Kalvero Airas 1986, Kalvero Airas 1983]
- chloroamphenicol; Pseudomonas fluorescens [Kalvero Airas 1972]
- chloroform; Pseudomonas fluorescens [Kalvero Airas 1983]
- Cl-; Pseudomonas fluorescens [Kalvero Airas 1986, Kalvero Airas 1983, Kalvero Airas 1988]
- di-isopropylphosphofluoridate (strain PS-21 not inhibited); Pseudomonas fluorescens [Kalvero Airas 1988]
- dieethyldithiocarbamate (10 mM, 36% inhibition); Pseudomonas fluorescens [Nurmikko 1966]
- EDTA (10 mM, 45% inhibition); Pseudomonas fluorescens [Nurmikko 1966]
- fumarate; Pseudomonas fluorescens [Kalvero Airas 1976a]
- glycine; Pseudomonas fluorescens [Kalvero Airas 1986, Kalvero Airas 1983, Kalvero Airas 1972]
- KCl; Pseudomonas fluorescens [Kalvero Airas 1988]
- KCN (10 mM, 42% inhibition); Pseudomonas fluorescens [Nurmikko 1966]
- m-aminophenylboronic acid; Pseudomonas fluorescens [Kalvero Airas 1988]
- m-aminophenylboronic acid (competitive inhibition); Pseudomonas fluorescens [Kalvero Airas 1978]
- malate; Pseudomonas fluorescens [Kalvero Airas 1976a]
- oxalate; Pseudomonas fluorescens [Kalvero Airas 1979, Kalvero Airas 1976c, Kalvero Airas 1988]
- oxalate (same ligands inhibits enzyme act as effective protectors against thermal inactivation); Pseudomonas fluorescens [Kalvero Airas 1976a, Kalvero Airas 1976b]
- oxaloacetate; Pseudomonas fluorescens [Kalvero Airas 1986, Kalvero Airas 1976b, Kalvero Airas 1972, Kalvero Airas 1988]
- oxaloacetate (carboxyclic acids, especially 2-oxo-carboxylic acids); Pseudomonas fluorescens [Kalvero Airas 1983]
- oxaloacetate (noncompetitive inhibition, dependent on pH); Pseudomonas fluorescens [Kalvero Airas 1979, Kalvero Airas 1976a, Kalvero Airas 1976c]
- Phenylmethanesulfonylfluoride; Pseudomonas fluorescens [Kalvero Airas 1978, Kalvero Airas 1976c]
- Phenylmethanesulfonylfluoride (strain PS-21 not inhibited); Pseudomonas fluorescens [Kalvero Airas 1988]
- pyruvate; Pseudomonas fluorescens [Kalvero Airas 1976a, Kalvero Airas 1976c]
- SO42- (only strain PS-21); Pseudomonas fluorescens [Kalvero Airas 1988]
- succinate; Pseudomonas fluorescens [Kalvero Airas 1976a, Kalvero Airas 1972]

KM:
- 12.5 mM for pantothenic acid (60 mM potassium phosphate, pH 7.4); Pseudomonas fluorescens [Kalvero Airas 1976c]
- 13 mM for pantothenic acid (20 mM potassium phosphate, pH 7.4); Pseudomonas fluorescens [Kalvero Airas 1976c]
- 15 mM for pantothenic acid (5 mM potassium phosphate, pH 7.4); Pseudomonas fluorescens [Kalvero Airas 1976c]
- 15 mM for pantothenic acid (dependent on pH, phosphate buffer, pH 7.0, 20°C); Pseudomonas fluorescens [Kalvero Airas 1979]
- 18 mM for pantothenic acid (10 mM sodium diphosphate/H2SO4, pH 7.5); Pseudomonas fluorescens [Kalvero Airas 1976c]
- 22 mM for pantothenic acid (10 mM Tris/H2SO4, pH 7.5); Pseudomonas fluorescens [Kalvero Airas 1976c]
- 24 mM for pantothenic acid (10 mM Tris/10 mM citric acid(KOH), pH 7.5); Pseudomonas fluorescens [Kalvero Airas 1976c]
- 3.2 mM for pantothenic acid (PS-21, pH 8.1, 50 mM diethanolamine/H2SO4, Km-value pH independent); Pseudomonas fluorescens [Kalvero Airas 1988]
- 5 mM for pantothenic acid (P-2, pH 7.4 at 28°C); Pseudomonas fluorescens [Nurmikko 1966]
- 5 mM for pantothenic acid (P-2, pH 7.5 at 28°C); Pseudomonas fluorescens [Kalvero Airas 1976c]
- 7.6 mM for pantothenic acid (pH-independent theoretical Km); Pseudomonas fluorescens [Kalvero Airas 1979, Kalvero Airas 1976c]
- 8 mM for pantothenic acid; Pseudomonas fluorescens [Kalvero Airas 1986]
- 8-16 mM for pantothenic acid (pH dependent); Pseudomonas fluorescens [Kalvero Airas 1978]

Specific activity:
- 13.2 µmol/min/mg; Pseudomonas fluorescens [Kalvero Airas 1976d]
- 13.7 µmol/min/mg (strain PS-21); Pseudomonas fluorescens [Kalvero Airas 1988]
- 14.8 µmol/min/mg; Pseudomonas fluorescens [Kalvero Airas 1979]
- 7.2 µmol/min/mg; Pseudomonas fluorescens [Kalvero Airas 1978]
- 86.9 µmol/min/mg (strain P-2); Pseudomonas fluorescens [Kalvero Airas 1976d]

Localisation:
- intracellular; Pseudomonas fluorescens [Kalvero Airas 1979]

Subunits:
- dimer (2 * 50000, SDS-PAGE); Pseudomonas fluorescens [Kalvero Airas 1979, Kalvero Airas 1976d]
- tetramer (4 * 58500, strain PS-21, SDS-PAGE); Pseudomonas fluorescens [Kalvero Airas 1988]

Molecular weight:
- 100000 Da (gel filtration); Pseudomonas fluorescens [Kalvero Airas 1976d]
- 240000 Da (PS-21, gel filtration); Pseudomonas fluorescens [Kalvero Airas 1988]
- 50000 Da (2 * 50000, SDS-PAGE); Pseudomonas fluorescens [Kalvero Airas 1979, Kalvero Airas 1976d]
- 58500 Da (4 * 58500, strain PS-21, SDS-PAGE); Pseudomonas fluorescens [Kalvero Airas 1988]
- 97400 Da (gel filtration); Pseudomonas fluorescens [Kalvero Airas 1979, Kalvero Airas 1976d]

pH optimum:
- 7.4 (strain P-2); Pseudomonas fluorescens [Nurmikko 1966]
- 9-9.2 (strain PS-21); Pseudomonas fluorescens [Kalvero Airas 1988]
- 9.3; Pseudomonas fluorescens [Kalvero Airas 1983]

pH range:
- 5.5-9; Pseudomonas fluorescens [Kalvero Airas 1976c]
- 5.5-9.5; Pseudomonas fluorescens [Kalvero Airas 1979]
- 7-9; Pseudomonas fluorescens [Kalvero Airas 1983]

Temperature optimum:
- 20 °C; Pseudomonas fluorescens [Kalvero Airas 1979]
- 25 °C; Pseudomonas fluorescens [Kalvero Airas 1986, Kalvero Airas 1988]
- 28-29 °C (above 30°C denaturation of enzyme); Pseudomonas fluorescens [Nurmikko 1966]

Temperature range:
- 10-30 °C; Pseudomonas fluorescens [Kalvero Airas 1978]

pH stability:
- 5.5-10 (below pH 5 activity rapidly decreases); Pseudomonas fluorescens [Kalvero Airas 1976d]

Thermal stability:
- 28-37 °C (partial inactivation, reactivation with oxalate, oxaloacetate or pyruvate to 10-20% of original activity, 30 min at 35°, inactivation); Pseudomonas fluorescens [Kalvero Airas 1976a, Kalvero Airas 1976b]
- 28-40 °C (heat inactivation occurs above 28°C, inactivated at 40°C); Pseudomonas fluorescens [Kalvero Airas 1976d]
- 28-40 °C (thermal inactivation, reactivation when temperature is lowered again); Pseudomonas fluorescens [Kalvero Airas 1972]
- 30-35 °C (above 30°C rapidly inactivated, at 35°C inactivation rate 7.2%/min); Pseudomonas fluorescens [Kalvero Airas 1979]

Storage:
- -20°C 20 mM potassium phosphate pH 7, enzyme is made accessible to substrates by freezing and thawing four times, decrease of activity 20% per round of freezing and thawing, frozen enzyme retains activity for at least 2 years; Pseudomonas fluorescens [Kalvero Airas 1979, Kalvero Airas 1976d]
- -20°C 35 mM potassium phosphate, pH 6.8; Pseudomonas fluorescens [Kalvero Airas 1976a, Kalvero Airas 1976b, Kalvero Airas 1976d]
- -20°C enzyme is stable frozen, but loses activity in solution at 0°C in a few days; Pseudomonas fluorescens [Kalvero Airas 1983]
- -20°C, 5 mM K2SO4, repeated cycles of freezing and thawing inactivate the enzyme; Pseudomonas fluorescens [Kalvero Airas 1986]
- 2°C 5 mM K2SO4, 1 week, activity dimished to 50%; Pseudomonas fluorescens [Kalvero Airas 1976a, Kalvero Airas 1976d]

Application:
- nutrition (vitamin determination, extremely sensitive assay of pantothenic acid in various dietary sources, as low as 5 nM concentration); Pseudomonas fluorescens [Kalvero Airas 1986]

Names used:
- pantothenate hydrolase; Pseudomonas fluorescens [Kalvero Airas 1972, Nurmikko 1966]

References:
[Kalvero Airas 1986] Kalvero Airas, R. Pantothenase-based assay of pantothenic acid (1986), Methods Enzymol., 122, 33-35.
[Kalvero Airas 1983] Kalvero Airas, R. Pantothenase-based assay of pantothenic acid (1983), Anal. Biochem., 134, 122-125.
[Kalvero Airas 1979] Kalvero Airas, R. Pantothenase from Pseudomonas fluorescens (1979), Methods Enzymol., 62, 267-275.
[Solberg 1979] Solberg, O.; Hegma, I.K. Microbiological assay of pantothenic acid (1979), Methods Enzymol., 62, 201-205.
[Kalvero Airas 1978] Kalvero Airas, R. Kinetic study on the reaction mechanism of pantothenase:Existence of an acyl-enzyme intermediate and role of general acid catalysis (1978), Biochemistry, 17, 4932-4939.
[Kalvero Airas 1976a] Kalvero Airas, R. On the partial reactivation of inactivated pantothenase from Pseudomonas fluorescens (1976), Biochim. Biophys. Acta, 452, 201-208.
[Kalvero Airas 1976b] Kalvero Airas, R. Thermal inactivation of pantothenase from Pseudomonas fluorescens (1976), Biochim. Biophys. Acta, 452, 193-200.
[Kalvero Airas 1976c] Kalvero Airas, R. Kinetic studies on pantothenase of Pseudomonas fluorescens (1976), Biochem. J., 157, 415-421.
[Kalvero Airas 1976d] Kalvero Airas, R.; Hietanen, E.A.; Nurmikko, V.T. Purification and properties of pantothenase from Pseudomonas fluorescens (1976), Biochem. J., 157, 409-413.
[Kalvero Airas 1972] Kalvero Airas, R. Thermal inactivation and reactivation of an enzyme in vivo (1972), Biochem. J., 130, 111-119.
[Nurmikko 1966] Nurmikko, V.; Salo, E.; Hakkola, H.; Maekinen, K.; Snell, E.E. The bacterial degradation of pantothenic acid. II. pantothenate hydrolase (1966), Biochemistry, 5, 399-403.
[Kalvero Airas 1988] Kalvero Airas, R. Pantothenases from pseudomonads produce either pantoyl lactone or pantoic acid (1988), Biochem. J., 250, 447-451.